Causal activity model. Organism: Mus musculus.

1. activity of Iqch [PMID 36975404]
   is causally upstream of or within step 2 (gene expression) [PMID 36975404]
2. gene expression
   occurs in: testis [PMID 36975404]
3. activity of Iqch [PMID 36975404]
   occurs in: spermatocyte [PMID 36975404]
4. activity of Iqch [PMID 36975404]
   occurs in: nuclear speck [PMID 36975404]
5. activity of Iqch [PMID 36975404]
   occurs in: spermatid [PMID 36975404]
6. activity of Iqch [PMID 36975404]
   is causally upstream of or within lncRNA transcription [PMID 36975404]
7. activity of Iqch [PMID 36975404]
   is causally upstream of or within single fertilization [PMID 36975404]

Gene products: Iqch

Model: Iqch mouse PMID:36975404